Reaction: Methoxysuccinyl-Lys(2-picolinoyl)-Ala-Pro-Val + 4-nitroaniline = Methoxysuccinyl-Lys(2-picolinoyl)-Ala-Pro-Val-4-nitroanilide + H2O
Not balanced or not checked.

The same reaction in each source database:
- SABIO-RK: H2O + Methoxysuccinyl-Lys(2-picolinoyl)-Ala-Pro-Val-4-nitroanilide = 4-Nitroaniline + Methoxysuccinyl-Lys(2-picolinoyl)-Ala-Pro-Val

Names: leukocyte elastase; myeloblastin
EC numbers: 3.4.21.37 (leukocyte elastase); 3.4.21.76 (myeloblastin)
Source identifiers: SABIO-RK 14769
MetaNetX MNXR172595
